Organism: Caulobacterales
Source: RegPrecise 3
Regulator type: RNA regulatory element
Genomes: Caulobacter crescentus CB15 (1 genes); Caulobacter sp. K31 (1 genes); Phenylobacterium zucineum HLK1 (1 genes); Caulobacter segnis ATCC 21756 (1 genes)

Regulated gene orthologs, most conserved first:
- thiC (Thiamin biosynthesis protein ThiC): 4 of 4 genomes (CC2029, Caul_3175, PHZ_c2909, Cseg_1401)

Regulog: TPP - Caulobacterales
Biological process: Thiamine biosynthesis
Effector: Thiamine pyrophosphate
Regulator family: RF00059
